Mir135a-1 (MGI:MGI:2676820)
Organism: Mus musculus
Type: Gene Ontology causal activity model

Annotated activities:
- Mir135a-1 has mRNA 3'-UTR binding [mutant phenotype: PMID 32109384]
- Mir135a-1 has mRNA base-pairing post-transcriptional repressor activity [direct assay: PMID 32109384]
- Mir135a-1 acts causally upstream of or within miRNA-mediated gene silencing by inhibition of translation (input Rbfox2) [mutant phenotype: PMID 32109384]
- Mir135a-1 acts causally upstream of or within negative regulation of gene expression [direct assay: PMID 21628588]
- Mir135a-1 acts causally upstream of or within miRNA-mediated gene silencing by inhibition of translation (occurs in heart; input Rbfox2) [direct assay: PMID 32109384]
- Mir135a-1 acts causally upstream of or within cellular response to leukemia inhibitory factor [expression pattern: PMID 20439489]
- Mir135a-1 acts causally upstream of or within female sex differentiation [expression pattern: PMID 23946534]
- Mir135a-1 acts causally upstream of or within negative regulation of osteoblast differentiation [direct assay: PMID 21628588]